Pathway figure: Crosstalk between non-coding RNAs and cell-cycle events: A new frontier in cancer therapy
Paper: The crosstalk between non-coding RNAs and cell-cycle events: A new frontier in cancer therapy. Anup S. Pathania, et al. Mol Ther Oncol. 2024 Jun 20;32(2). PMC10973673, F1
Text mining of the figure suggests these Homo sapiens genes: CDK4, CDK6, E2F5, E2F4, CDH1, ATM, GSK3A, CDK2, SSBP1, CDK1, APC, SIRT1, ATR, WEE1

Caption: Schematic illustrating a range of ncRNAs, encompassing miRNAs, lncRNAs, and circRNAs, governing major events within the cell cycleDuring the progression from G1 to S, CDK4/6 and cyclin D complexes phosphorylate pocket proteins, such as RB, p107, and p130, which release their inhibitory influence on E2F transcription factors, including E2F1–3 or activate transcriptional repressors such as E2F4–5. This, in turn, induces the transcription of cell-cycle genes such as cyclins A, D, and E, promoting G1-S progression. ncRNAs intricately control the expression of CDKs, including CDK4 and CDK6; cyclins A, D, and E; and E2Fs to regulate G1-S progression. Additionally, positive or negative feedback loops exist where cell-cycle proteins under the regulation of ncRNAs control their own transcription by modulating the activity of ncRNAs. During the transition from S to M, A-type cyclin levels rise due to E2F-dependent transcription and the inhibition of their degradation by the anaphase-promoting complex or cyclosome (APC/C). Furthermore, the phosphatase CDC25 dephosphorylates CDK1, which associates with A-type or B-type cyclins for activation. CDK1/2 and cyclin A/B complexes play pivotal roles in facilitating S to M progression. (A) An assortment of ncRNAs regulate the expression of genes involved in various phases of the cell cycle by modulating the activity of CDKs, cyclins, and other crucial regulators. (B) Several signaling pathways oversee cell-cycle checkpoints, including the DNA damage response pathway (G1-S checkpoint) and the SAC pathway (G2/M checkpoint). ncRNAs have the capacity to regulate the expression of proteins involved in these cell-cycle checkpoint signaling pathways
